Reaction: 9'-cis-neoxanthin + O2 = (3S,5R,6R)-5,6-dihydroxy-6,7-didehydro-5,6-dihydro-12'-apo-beta-caroten-12'-al + 2-cis,4-trans-xanthoxin
Not balanced or not checked.
Compounds:
- 9'-cis-neoxanthin (MNXM1371445; chebi:35306), C40H56O4, charge 0, SMILES CC(=C/C=C/C(C)=C/C=C/C=C(C)/C=C/C=C(\C)C=C=C1C(C)(C)C[C@H](O)C[C@@]1(C)O)/C=C/[C@@]12O[C@]1(C)C[C@@H](O)CC2(C)C
- O2 (MNXM735438; chebi:15379), O2, charge 0, SMILES O=O
- (3S,5R,6R)-5,6-dihydroxy-6,7-didehydro-5,6-dihydro-12'-apo-beta-caroten-12'-al (MNXM172311; seedM:cpd28778)
- 2-cis,4-trans-xanthoxin (MNXM726697; chebi:32304), C15H22O3, charge 0, SMILES CC(=C/C=O)/C=C/[C@@]12O[C@]1(C)C[C@@H](O)CC2(C)C

The same reaction in each source database:
- ModelSEED: O2 + 9'-cis-Neoxanthin = Xanthoxin + (3S,5R,6R)-5,6-dihydroxy-6,7-didehydro-5,6-dihydro-12'-apo-beta-caroten-12'-al

Names: RXN-7975.c; 9-cis-epoxycarotenoid dioxygenase
EC numbers: 1.13.11.51 (9-cis-epoxycarotenoid dioxygenase)
Source identifiers: ModelSEED rxn28378
MetaNetX MNXR178267
